Curated chemical-gene interactions, Comparative Toxicogenomics Database
Organism: Bos taurus

The compound results in decreased activity of protein:
- ACHE (PMID 17615116)
- BCHE (PMID 28189703)
- CEL (PMID 16449251)

The compound analog results in decreased activity of protein:
- CEL (PMID 16449251)

Interactions in context:
- Pyridostigmine Bromide inhibits the reaction [the compound results in decreased activity of ACHE protein] (PMID 21972196)

Compound: O,O-diethyl O-3,5,6-trichloro-2-pyridyl phosphate (MeSH C009618)
